A compound

Properties:
* Formula: C29H46O3
* Exact mass: 442.3447
* Mol weight: 442.67

Reactions:
* this compound + NADP+ <=> 3-Keto-4-methylzymosterol + NADPH + H+ + CO2 (R07494, EC 1.1.1.170)
* 14-Demethyllanosterol + 6 Ferrocytochrome b5 + 3 Oxygen + 6 H+ <=> this compound + 6 Ferricytochrome b5 + 4 H2O (R07509, EC 1.14.18.9)

Pathways:
* Steroid biosynthesis (map00100)
* Metabolic pathways (map01100)
* Biosynthesis of secondary metabolites (map01110)

Modules:
* Cholesterol biosynthesis, FPP => cholesterol (M00101)
* Ergocalciferol biosynthesis, FPP => ergosterol/ergocalciferol (M00102)

Classification:
* Lipids > ST  Sterol lipids > ST01 Sterols > ST0101 Cholesterol and derivatives

This compound is 4alpha-Methylzymosterol-4-carboxylate.
KEGG compound C15808
Also called: 4alpha-Carboxy-4beta-methyl-5alpha-cholesta-8,24-dien-3beta-ol

Cross-references:
* PubChem: 47205133
* ChEBI: 168659 177277 50591
* LIPIDMAPS: LMST01010388
* PDB-CCD: 4D8[PDBj]
* J-GLOBAL: J1.817.123F
